Organism: Homo sapiens
Source: OmniPath curated transcription factor targets

Targets, with the resources that list them (9):
- ACKR3 (atypical chemokine receptor 3): ARACNe-GTEx, CollecTRI, DoRothEA, DoRothEA-A, ExTRI, GEREDB, PAZAR, SIGNOR, TRRUST; PMID 19525223, 23340301
- E2F1 (E2F transcription factor 1): CollecTRI, DoRothEA, SIGNOR, TFe, TRRUST; PMID 19486893
- EPHA2 (EPH receptor A2): CollecTRI, DoRothEA, ExTRI, HOCOMOCO, SIGNOR, TRRUST; PMID 22184117
- LRP8 (LDL receptor related protein 8): CollecTRI, DoRothEA, SIGNOR, TRRUST; PMID 24076391
- MYC (MYC proto-oncogene, bHLH transcription factor): CollecTRI, DoRothEA, SIGNOR, TRRUST; PMID 24067369
- SIRT1 (sirtuin 1): CollecTRI, DoRothEA, DoRothEA-A, ExTRI, GEREDB, PAZAR, SIGNOR, TFe, TRRUST; PMID 16269335, 17638871, 19525223, 19649206, 20693263, 21277938, 22064865, 23704280
- STAT3 (signal transducer and activator of transcription 3): CollecTRI, DoRothEA, TRRUST; PMID 24067369
- VEGFA (vascular endothelial growth factor A): CollecTRI, DoRothEA, SIGNOR, TRRUST; PMID 24067369
- VLDLR (very low density lipoprotein receptor): CollecTRI, DoRothEA, HOCOMOCO, SIGNOR, TRRUST; PMID 24076391

Transcription factor: HIC1 (HIC ZBTB transcriptional repressor 1)
